ADPRH: innate immunity interactions
Curated in InnateDB. Organism: Homo sapiens.

ADPRH interacts with TFCP2 (physical association). two hybrid, PMID 25416956
Phosphorylation of ADPRH by SRPK1 (phosphorylation reaction; SRPK1 as enzyme, ADPRH as enzyme target). protein kinase assay, PMID 23602568